Organism: Mus musculus

Ligands in cell-cell communication lists:
Dkk1 (Dickkopf-related protein 1): listed by Baccin 2020, Cain 2020, CellTalkDB, ConnectomeDB2025, LIANA mouse consensus, NicheNet v1, Skelly 2018, Yuzwa 2016; inferred from the human pair; secreted ligand; curators' verdict: correct; PMID 18505732, 11448771, 11357136, 11433302, 20093360
Sost (Sclerostin): listed by Baccin 2020, Cain 2020, CellTalkDB, ConnectomeDB2025, LIANA mouse consensus, NicheNet v1, Skelly 2018, Yuzwa 2016; inferred from the human pair; ecm ligand; curators' verdict: not expressed; PMID 15778503, 17002572
Dkk2 (Dickkopf-related protein 2): listed by Baccin 2020, Cain 2020, CellTalkDB, ConnectomeDB2025, LIANA mouse consensus, NicheNet v1, Skelly 2018; secreted ligand; curators' verdict: correct; PMID 19716419, 20439124, 11357136, 11742004, 12527209
Rspo1 (R-spondin-1): listed by Baccin 2020, Cain 2020, CellTalkDB, ConnectomeDB2025, LIANA mouse consensus, NicheNet v1, Skelly 2018; inferred from the human pair; secreted ligand; curators' verdict: not expressed; PMID 17035101, 16543246, 18400942
Wnt1 (Proto-oncogene Wnt-1): listed by Baccin 2020, Cain 2020, CellTalkDB, ConnectomeDB2025, NicheNet v1, Skelly 2018, Yuzwa 2016; inferred from the human pair; predicted; Cytokine; secreted ligand; curators' verdict: not expressed; PMID 15064719, 20713706, 28289266, 11029007, 33545636, 11448771
Apob (Apolipoprotein B-100): listed by Cain 2020, CellTalkDB, ConnectomeDB2025, LIANA mouse consensus, NicheNet v1, Skelly 2018; inferred from the human pair; predicted; PMID 22461740, 18948618
Igfbp4 (Insulin-like growth factor-binding protein 4): listed by Baccin 2020, Cain 2020, CellTalkDB, ConnectomeDB2025, LIANA mouse consensus, Skelly 2018; secreted ligand; curators' verdict: correct; PMID 18528331
Rspo3 (R-spondin-3): listed by Cain 2020, CellTalkDB, ConnectomeDB2025, LIANA mouse consensus, Skelly 2018, Yuzwa 2016; inferred from the human pair; PMID 16543246
Wnt3 (Proto-oncogene Wnt-3): listed by Baccin 2020, Cain 2020, CellTalkDB, ConnectomeDB2025, NicheNet v1, Skelly 2018; secreted ligand; curators' verdict: correct; PMID 31036956, 20093360, 30664649, 24506864, 19339249, 18606139, 18528331, 20713706, 33545636
Wnt3a (Protein Wnt-3a): listed by Baccin 2020, Cain 2020, CellTalkDB, ConnectomeDB2025, NicheNet v1, Skelly 2018; predicted; secreted ligand; curators' verdict: not expressed; PMID 29176883, 25425204, 12897152, 20093360, 20713706, 30594556, 33545636, 14739301
Wnt5a (Protein Wnt-5a): listed by Baccin 2020, CellTalkDB, ConnectomeDB2025, LIANA mouse consensus, NicheNet v1; predicted; Cytokine; secreted ligand; curators' verdict: correct; PMID 19056682, 19795512, 28143772
Wnt7a (Protein Wnt-7a): listed by Cain 2020, CellTalkDB, ConnectomeDB2025, NicheNet v1, Skelly 2018; inferred from the human pair; predicted; PMID 15880584, 12857724, 20713706, 30304675
Ccn2 (CCN family member 2): listed by Cain 2020, CellTalkDB, ConnectomeDB2025, Skelly 2018; inferred from the human pair; PMID 27098435, 15105373
Wnt2 (Protein Wnt-2): listed by Cain 2020, ConnectomeDB2025, NicheNet v1, Skelly 2018; inferred from the human pair; predicted; PMID 20713706
App (Amyloid-beta precursor protein): listed by CellTalkDB, ConnectomeDB2025, LIANA mouse consensus; PMID 30232325
Dkk4 (Dickkopf-related protein 4): listed by CellTalkDB, ConnectomeDB2025, LIANA mouse consensus; inferred from the human pair; PMID 27864382, 29925589
Pth (Parathyroid hormone): listed by CellTalkDB, ConnectomeDB2025, LIANA mouse consensus; PMID 22589223
Sostdc1 (Sclerostin domain-containing protein 1): listed by CellTalkDB, ConnectomeDB2025, LIANA mouse consensus; inferred from the human pair; PMID 17765217, 12900447, 19553665
Wnt10b (Protein Wnt-10b): listed by CellTalkDB, ConnectomeDB2025, NicheNet v1; inferred from the human pair; predicted; PMID 22433869, 20713706, 30594556
Wnt4 (Protein Wnt-4): listed by CellTalkDB, ConnectomeDB2025, NicheNet v1; predicted; PMID 15555925, 24269653, 31216173
Wnt8a (Protein Wnt-8a): listed by CellTalkDB, ConnectomeDB2025, NicheNet v1; inferred from the human pair; predicted; PMID 24316074, 12900447, 33545636
Wnt8b (Protein Wnt-8b): listed by CellTalkDB, ConnectomeDB2025, NicheNet v1; inferred from the human pair; predicted; PMID 24316074, 12900447, 33545636
Wnt9b (Protein Wnt-9b): listed by CellTalkDB, ConnectomeDB2025, NicheNet v1; inferred from the human pair; predicted; PMID 20093360
Apoe (Apolipoprotein E): listed by CellTalkDB, LIANA mouse consensus; PMID 22461740
Ctgf: listed by Baccin 2020, NicheNet v1; GrowthFactor; secreted ligand; curators' verdict: correct; PMID 15105373
Wnt10a (Protein Wnt-10a): listed by ConnectomeDB2025, NicheNet v1; inferred from the human pair; predicted; PMID 20713706
Wnt9a (Protein Wnt-9a): listed by ConnectomeDB2025, NicheNet v1; inferred from the human pair; predicted; PMID 20713706, 33545636
Bmp4 (Bone morphogenetic protein 4): listed by LIANA mouse consensus
Cdh1 (Cadherin-1): listed by NicheNet v1; predicted
Cdh2 (Cadherin-2): listed by NicheNet v1; predicted
Cklf (Chemokine-like factor): listed by LIANA mouse consensus
Draxin (Draxin): listed by ConnectomeDB2025; PMID 19857465
Dsc2 (Desmocollin-2): listed by NicheNet v1; predicted
Dsg2 (Desmoglein-2): listed by NicheNet v1; predicted
Efnb1 (Ephrin-B1): listed by NicheNet v1; predicted
Efnb2 (Ephrin-B2): listed by NicheNet v1; predicted
Hsp90b1 (Endoplasmin): listed by CellTalkDB; PMID 23572575
Jag2 (Protein jagged-2): listed by NicheNet v1; predicted
Mdk (Midkine): listed by CellTalkDB; PMID 21185956
Pcdh7: listed by NicheNet v1; predicted
Rspo4 (R-spondin-4): listed by Yuzwa 2016
Selenop (Selenoprotein P): listed by ConnectomeDB2025; PMID 37166989
Smoc2 (SPARC-related modular calcium-binding protein 2): listed by ConnectomeDB2025; inferred from the human pair; PMID 30594556
Tdgf1: listed by CellTalkDB; PMID 29445127, 23022962
Tgm2 (Protein-glutamine gamma-glutamyltransferase 2): listed by ConnectomeDB2025; PMID 18405667
Wnt11 (Protein Wnt-11): listed by NicheNet v1; predicted
Wnt5b (Protein Wnt-5b): listed by CellTalkDB; PMID 25425204
Wnt6 (Protein Wnt-6): listed by ConnectomeDB2025; inferred from the human pair; PMID 20713706, 33545636
Wnt7b (Protein Wnt-7b): listed by ConnectomeDB2025; inferred from the human pair; PMID 20713706, 33545636

Receptor: Lrp6
Protein name: Low-density lipoprotein receptor-related protein 6